Pathway figure: Key roles of the RANKL/RANK/OPG, Wnt, and CXCL12/CXCR4 pathways in prostate cancer and bone metabolism
Paper: The interrelationship between prostate cancer and osteoporosis: new perspectives on shared molecular pathways and treatment strategies. Zesong Jiang, et al. Int J Surg. 2026 Apr;112(4). PMC13105681, F5
Possible Homo sapiens genes, matched automatically to the figure's text: DKK1, CKAP4, CXCL12, CXCR4

Caption: Key roles of the RANKL/RANK/OPG, Wnt, and CXCL12/CXCR4 pathways in prostate cancer and bone metabolism. Activation of the Wnt pathway promotes osteoblast differentiation. DKK1 is highly expressed in advanced prostate cancer, where it inhibits the canonical Wnt pathway, potentially activating the non-canonical pathway and thereby driving prostate cancer progression. DKK1 interacts with CKAP4, further promoting prostate cancer progression. Anti-DKK1 antibodies represent potential therapeutic agents targeting these pathways. The RANKL/RANK/OPG pathway promotes osteoclast differentiation and accelerates prostate cancer progression. Corresponding therapeutic agents, such as the RANKL inhibitor denosumab, have been developed. CXCL12/CXCR4 activation enhances osteoclast activity and promotes prostate cancer progression. CXCR4 antagonists, such as AMD3100 and AMD3465, are potential therapeutic agents targeting this pathway. This figure was drawn by Figdraw
